Ortholog: cofilin
KEGG ortholog K05765
Symbol: CFL

## Pathways
- Axon guidance (map04360)
- Fc gamma R-mediated phagocytosis (map04666)
- Regulation of actin cytoskeleton (map04810)
- Pertussis (map05133)
- Human immunodeficiency virus 1 infection (map05170)

## Diseases
- Nemaline myopathy (H00698)

## Functional classification
- KEGG Orthology (KO) > Brite Hierarchies > Protein families: genetic information processing > Membrane trafficking
- KEGG Orthology (KO) > Brite Hierarchies > Protein families: signaling and cellular processes > Cytoskeleton proteins
- KEGG Orthology (KO) > Brite Hierarchies > Protein families: signaling and cellular processes > Exosome
- Membrane trafficking > Others > Actin-binding proteins > Others
- Cytoskeleton proteins > Eukaryotic cytoskeleton proteins > Actin filaments / Microfilaments > Actin-binding proteins > ADF / Cofilin
- Exosome > Exosomal proteins > Proteins found in most exosomes

## Genes in model organisms
- Homo sapiens (human): CFL1, CFL2
- Mus musculus (house mouse): Cfl1, Cfl2
- Drosophila melanogaster (fruit fly): tsr, CG6873
- Caenorhabditis elegans (nematode): unc-60
- Saccharomyces cerevisiae (budding yeast): COF1
- Arabidopsis thaliana (thale cress): ADF11, ADF5, ADF6, AT3G45990, ADF2, ADF1, ADF8, ADF7, ADF9, ADF10, ADF3, ADF4
- Rattus norvegicus (rat): Cfl1, Cfl2, Cfl1l1
- Danio rerio (zebrafish): cfl1, cfl2, cfl1l
- Schizosaccharomyces pombe (fission yeast): adf1
- Oryza sativa japonica (Japanese rice): 107277944, ADF-1, ADF-5, ADF-2, ADF-3, ADF-4, ADF-6, ADF-7, ADF-9, ADF-10, ADF-11

## References
- Nakano K et al. Cofilin phosphorylation and actin polymerization by NRK/NESK, a member of the germinal center kinase family. Exp Cell Res 287:219-27 (2003) doi:10.1016/S0014-4827(03)00136-8
- Iida K and Yahara I. Cooperation of two actin-binding proteins, cofilin and Aip1, in Saccharomyces cerevisiae. Genes Cells 4:21-32 (1999) doi:10.1046/j.1365-2443.1999.00235.x
- Ogawa K et al. Coding sequence of human placenta cofilin cDNA. Nucleic Acids Res 18:7169 (1990) PMID:2263493
